didemethylated 7,8-dihydromethanopterin (cpd15855) in ModelSEED biochemistry

formula C28H36N6O16P, charge -3, mass 743.0

BiGG dmh2mpt

Formed in:
- (S)-2-Hydroxyglutarate + 7,8-dihydropterin-6-ylmethyl-1-(4-aminophenyl)-1-deoxy-5-[1-A-D-ribofuranosyl 5'-triphosphate]-D-ribitol <=> PPi + didemethylated 7,8-dihydromethanopterin (rxn10549)
Consumed in:
- S-Adenosyl-L-methionine + didemethylated 7,8-dihydromethanopterin <=> S-Adenosyl-homocysteine + H+ + monomethylated 7,8-dihydromethanoterin (rxn10550)